HES4 (Homo sapiens): relations recorded in Comparative Toxicogenomics Database
This database curates links between chemicals and genes. Its gene-to-gene pairs are inferred by rule, often only because both genes are linked to the same chemical, so the cited papers may not show a direct effect.

HES4 has its expression controlled by TGFB1 [PMID 30165855].
HES4 is affected by 17beta-estradiol [PMID 20106945, 30165855]; 2-palmitoylglycerol [PMID 37199045]; 5-aza-2'-deoxycytidine [PMID 23300844]; Arsenic [PMID 32525701]; N(alpha)-methyl-L-tryptophan [PMID 31054353]; N-methyl-4-phenylpyridinium [PMID 24810058]; S-(1,2-dichlorovinyl)-L-cysteine [PMID 35811015]; Zinc deficiency [PMID 18593933]; acrylamide [PMID 32763439]; aflatoxin B1 [PMID 20106945, 27153756]; atrazine [PMID 22378314]; benzo[a]pyrene [PMID 20106945, 32234424]; butan-1-ol [PMID 29432896]; cadmium atom [PMID 24376830]; cadmium dichloride [PMID 26472689]; cisplatin [PMID 23300844, 27392435]; cyclosporin A [PMID 20106945, 25562108]; diazinon [PMID 22964155]; doxorubicin [PMID 29803840]; fulvestrant [PMID 31601247]; lipopolysaccharide [PMID 35811015]; malathion [PMID 37047231]; paracetamol [PMID 21420995, 29067470]; quercetin [PMID 21632981]; temozolomide [PMID 31758290].
HES4 is affected by trichostatin A [PMID 24935251]; triclosan [PMID 30510588]; urethane [PMID 28818685]; valproic acid [PMID 25979313, 29154799]; zoledronic acid [PMID 24714768].